MNXR114495: reaction in the MetaNetX namespace

Reaction: NADH + 4-Hydroxyisophthalic acid + O2 = 3,4-dihydroxybenzoate + CO2 + NAD(+) + H2O
Mass and charge balanced.
Compounds:
- NADH (MNXM10; chebi:57945), C21H27N7O14P2, charge -2, SMILES NC(=O)C1=CN([C@@H]2O[C@H](COP(=O)([O-])OP(=O)([O-])OC[C@H]3O[C@@H](N4C=NC5=C4N=CN=C5N)[C@H](O)[C@@H]3O)[C@@H](O)[C@H]2O)C=CC1
- 4-Hydroxyisophthalic acid (MNXM37537; chebi:229985), C8H6O5, charge 0, SMILES O=C(O)C1=CC=C(O)C(C(=O)O)=C1
- O2 (MNXM735438; chebi:15379), O2, charge 0, SMILES O=O
- 3,4-dihydroxybenzoate (MNXM1137687; chebi:36241), C7H5O4, charge -1, SMILES O=C([O-])C1=CC(O)=C(O)C=C1
- CO2 (MNXM13; chebi:16526), CO2, charge 0, SMILES O=C=O
- NAD(+) (MNXM8; chebi:57540), C21H26N7O14P2, charge -1, SMILES NC(=O)C1=CC=C[N+]([C@@H]2O[C@H](COP(=O)([O-])OP(=O)([O-])OC[C@H]3O[C@@H](N4C=NC5=C4N=CN=C5N)[C@H](O)[C@@H]3O)[C@@H](O)[C@H]2O)=C1
- H2O (WATER; mnx:WATER), H2O, charge 0, SMILES [H]O[H]
EC numbers: 1.14.13.-

The same reaction in each source database:
- KEGG R11197: 4-Hydroxyisophthalate + Oxygen + NADH + H+ <=> 3,4-Dihydroxybenzoate + H2O + NAD+ + CO2
